Organism: Yersinia pestis bv. Antiqua (strain Angola)

Sub-pathway: glycine from L-threonine
Step 1 of 2: L-threonine 3-dehydrogenase, gene tdh (YpAngola_A0066), UniProt A9R685, EC 1.1.1.103
  L-threonine + NAD(+) = (2S)-2-amino-3-oxobutanoate + NADH + H(+) [RHEA:13161]
  Cofactors: Zn(2+)
  Location: Cytoplasm
  Evidence for the pathway: by sequence model

Pathway: L-threonine degradation via oxydo-reductase pathway (amino-acid degradation) in Yersinia pestis bv. Antiqua (strain Angola).
